Valine, leucine and isoleucine degradation in Lactococcus lactis
Subsystem of Koduru2022 - Lactococcus lactis subsp. lactis IL1403 (BioModels MODEL2210190010), a genome-scale metabolic model of Lactococcus lactis. It holds 12 reactions and 11 genes.

1. 3 methyl 2 oxopentanoate decarboxylase (3MOPDC), EC 4.1.1.72
   S 3 Methyl 2 oxopentanoate + H => 2_Methylbutanal + CO2  (cytoplasm)
   Genes: COBRAProtein4

2. (3S)-3-methyl-2-oxobutanoate carboxy-lyase (3MOBDC), EC 4.1.1.72
   3 Methyl 2 oxobutanoate + H => CO2 + Isobutyraldehyde  (cytoplasm)
   Genes: COBRAProtein4

3. alcohol dehydrogenase (Isobutanol) (ALCDIB), EC 1.1.1.1
   Isobutyric acid + NAD+ <=> H + Isobutyraldehyde + Nicotinamide adenine dinucleotide reduced  (cytoplasm)
   Genes: COBRAProtein68 or COBRAProtein7

4. 3 hydroxyisobutyrate dehydrogenase (HIBD), EC 1.1.1.31
   3 Hydroxy 2 methylpropanoate + NAD+ => 2 Methyl 3 oxopropanoate + H + Nicotinamide adenine dinucleotide reduced  (cytoplasm)
   Genes: COBRAProtein296

5. (R)-2-Methylmalate hydro-lyase (2-methylmaleate-forming) (MMDH1), EC 4.2.1.35
   (R)-2-Methylmalate => 2-methylmaleate + H2O  (cytoplasm)
   Genes: COBRAProtein318 and COBRAProtein317

6. (R)-2-Methylmalate hydro-lyase (2-methylmaleate-forming) (MMDH2), EC 4.2.1.35
   2-methylmaleate + H2O <=> D-erythro-3-Methylmalate  (cytoplasm)
   Genes: COBRAProtein318 and COBRAProtein317

7. 3 isopropylmalate dehydratase (IPPMIa), EC 4.2.1.33
   3 Carboxy 2 hydroxy 4 methylpentanoate <=> 2_Isopropylmaleate + H2O  (cytoplasm)
   Genes: COBRAProtein318 and COBRAProtein317

8. 2 oxoisovalerate dehydrogenase acylating 4 methyl 2 oxopentaoate (OIVD1), EC 1.2.1.25
   4 Methyl 2 oxopentanoate + Coenzyme_A + NAD+ => CO2 + Isovaleryl_CoA + Nicotinamide adenine dinucleotide reduced  (cytoplasm)
   Genes: COBRAProtein384 and COBRAProtein383 and COBRAProtein385 and COBRAProtein386

9. 2 oxoisovalerate dehydrogenase acylating 3 methyl 2 oxobutanoate (OIVD2), EC 1.2.1.25
   3 Methyl 2 oxobutanoate + Coenzyme_A + NAD+ => CO2 + Isobutyryl_CoA + Nicotinamide adenine dinucleotide reduced  (cytoplasm)
   Genes: COBRAProtein384 and COBRAProtein383 and COBRAProtein385 and COBRAProtein386

10. 2 oxoisovalerate dehydrogenase acylating 3 methyl 2 oxopentanoate (OIVD3), EC 1.2.1.25
   S 3 Methyl 2 oxopentanoate + Coenzyme_A + NAD+ => 2 Methylbutanoyl CoA + CO2 + Nicotinamide adenine dinucleotide reduced  (cytoplasm)
   Genes: COBRAProtein384 and COBRAProtein383 and COBRAProtein385 and COBRAProtein386

11. 3-hydroxyisobutyrate dehydrogenase (HIBDkt), EC 1.1.1.31
   3-Hydroxyisobutyrate + NAD+ => H + (S)-Methylmalonate semialdehyde + Nicotinamide adenine dinucleotide reduced  (cytoplasm)
   Genes: COBRAProtein296

12. 4-aminobutyrate transaminase (ABTA), EC 2.6.1.19
   4_Aminobutanoate + 2_Oxoglutarate => L_Glutamate + Succinic semialdehyde  (cytoplasm)
   Genes: COBRAProtein61

Genes: COBRAProtein4, COBRAProtein68, COBRAProtein7, COBRAProtein296, COBRAProtein318, COBRAProtein317, COBRAProtein384, COBRAProtein383, COBRAProtein385, COBRAProtein386, COBRAProtein61